Olfr1168 (MGI:MGI:3031002)
Organism: Mus musculus
Type: Gene Ontology causal activity model

Annotated activities:
- Or5d40 acts causally upstream of or within G protein-coupled receptor signaling pathway [PMID 14611657]
- Or5d40 acts causally upstream of or within sensory perception of smell [PMID 14611657]
- Or5d40 has olfactory receptor activity [PMID 14611657]
Other statements:
- Or5d40 (located in membrane) [PMID 14611657]